Measured equilibrium constants and enthalpies of enzyme-catalysed reactions
chorismate(aq) + ammonia(aq) = 2-amino-2-deoxyisochorismate(aq) + H2O(l)
  Kozlowski M.C.; Tom N.J.; Seto C.T.; Sefler A.M.; Bartlett P.A.; J. Am. Chem. Soc.; 117 2128 (1995) Method: HPLC. Buffer: (NH4)2SO4 (0.050 mol dm-3).
  - K' 2.67, T 298.15 K, pH 8, rating C
chorismate(aq) = isochorismate(aq)
  Kozlowski M.C.; Tom N.J.; Seto C.T.; Sefler A.M.; Bartlett P.A.; J. Am. Chem. Soc.; 117 2128 (1995) Method: HPLC. Buffer: (NH4)2SO4 (0.050 mol dm-3).
  - K' 0.55, T 298.15 K, pH 8, rating C
chorismate(aq) = isochorismate(aq)
  Liu J.; "Molecular Studies on Enzymes in the Enterobactin Biosynthetic Pathway and on Peptidyl-Prolyl Cis-Trans Isomerase"; Thesis Massachusetts Institute of Technology (1990). Method: NMR and spectrophotometry. Buffer: phosphate (0.050 M).
  - K' 0.66, T 298.15 K, pH 7.5, rating A
chorismate(aq) = isochorismate(aq)
  00TEW/DAV Method: chromatography.
  - K' 0.84, T 298.15 K, pH 7.34, I 0.31 M, rating A
chorismate(aq) = isochorismate(aq)
  00TEW/DAV Method: calorimetry and chromatography.
  - T 298.15 K, pH 6.93, I 0.23 M, rating A

Thermodynamics of the reactions of isochorismate synthase (EC 5.4.99.6), NIST TECRDB.